Hnrnpd: innate immunity interactions
Curated in InnateDB. Organism: Mus musculus.

- Hnrnpd interacts with Sphk1 (physical association; Sphk1 rna). coimmunoprecipitation, fibroblast, embryonic fibroblast cell line, PMID 18574469